Pathway figure: MicroRNA pathway is universal to all mammalian miRNAs
Paper: MicroRNA in carcinogenesis & cancer diagnostics: A new paradigm. Javed Ahmad, et al. Indian J Med Res. 2013 Apr;137(4):680-694. PMC3724248, F1
Automatic matches of the figure's words to Homo sapiens gene names (unchecked): DROSHA, DGCR8, RAN, AGO2

Caption: MicroRNA pathway is universal to all mammalian miRNAs. MiRNAs are generated through two step processing that converts primary miRNA transcript (pri-miRNA) by RNA polymerase II or III and cleavage of the pri-miRNA by the microprocessor complex Drosha– DGCR8 (Pasha) in the nucleus. The resulting miRNA is exported from the nucleus by Exportin-5-Ran-GTP. In the cytoplasm the RNase Dicer, in complex with the double-stranded RNA-binding protein TRBP, cleaves the pre-miRNA hairpin to its mature length. Association of the miRNA-RISC with a target mRNA results in the repression of the target gene by promoting mRNA degradation and/or translational inhibition.
